Biosynthesis of vancomycin group antibiotics (SABIO-RK pathway)
Class: Metabolism of Terpenoids and Polyketides

1. dTDPglucose <-> H2O + dTDP-4-dehydro-6-deoxy-D-glucose
   dTDP-glucose 4,6-dehydratase (EC 4.2.1.46): Saccharopolyspora erythraea; Salmonella typhimurium rfbB (P26391)
   cofactors: NAD+
2. dTDPglucose <-> H2O + 4,6-Dideoxy-4-oxo-dTDP-D-glucose
3. 3 Malonyl-CoA <-> H2O + 3,5-Dihydroxyphenylacetyl-CoA
4. L-Tyrosine + 4-Hydroxyphenylglyoxylate <-> 3-(4-Hydroxyphenyl)pyruvate + L-4-Hydroxyphenylglycine
5. S-Adenosyl-L-methionine + dTDP-3-amino-2,3,6-trideoxy-D-threo-hexopyranos-4-ulose <-> S-Adenosyl-L-homocysteine + dTDP-3-amino-2,3,6-trideoxy-C-methyl-D-erythro-hexopyranos-4-ulose
6. Pyridoxamine phosphate + 3,5-Dihydroxyphenylglyoxylate <-> Pyridoxal phosphate + 3,5-Dihydroxy-phenylglycine
7. Pyridoxamine phosphate + dTDP 1-ester with (6R)-5,6-dihydro-4-hydroxy-6-methyl-5-oxo-2H-pyran <-> Pyridoxal phosphate + dTDP-3-amino-2,3,6-trideoxy-D-threo-hexopyranos-4-ulose
8. dTDP-D-glucose <-> H2O + 4,6-Dideoxy-4-oxo-dTDP-D-glucose
9. dTDP-D-glucose <-> H2O + dTDP-4-dehydro-6-deoxy-D-glucose
   dTDP-glucose 4,6-dehydratase (EC 4.2.1.46): Aneurinibacillus thermoaerophilus rmlB (Q93F85); Escherichia coli rfbB (P55293)
10. Riboflavin-5-phosphate + (S)-4-Hydroxymandelate <-> Reduced FMN + 4-Hydroxyphenylglyoxylate
11. 4,6-Dideoxy-4-oxo-dTDP-D-glucose <-> H2O + dTDP 1-ester with (6R)-5,6-dihydro-4-hydroxy-6-methyl-5-oxo-2H-pyran
12. O2 + 3,5-Dihydroxyphenylacetyl-CoA <-> Coenzyme A + 3,5-Dihydroxyphenylglyoxylate
13. 3-(4-Hydroxyphenyl)pyruvate <-> CO2 + (S)-4-Hydroxymandelate
14. dTDP-3-amino-2,3,6-trideoxy-C-methyl-D-erythro-hexopyranos-4-ulose <-> dTDP-L-4-oxovancosamine
15. H+ + NADPH + dTDP-L-4-oxovancosamine <-> NADP+ + dTDP-L-epivancosamine
16. dTDP-L-4-oxovancosamine <-> dTDP-L-vancosamine